8-amino-7-oxononanoate biosynthesis III (MetaCyc pathway; reactions matched in BKMS-react)

- 6-carboxyhexanoate-CoA ligase (EC 6.2.1.14) [Bacillus subtilis subsp. subtilis str. 168 bioW]; dicarboxylate-CoA ligase (EC 6.2.1.23): ATP + 6-carboxyhexanoate + CoA = AMP + diphosphate + 6-carboxyhexanoyl-CoA
   note: natural substrates
   ids: KEGG R03209; MetaCyc 6-CARBOXYHEXANOATE--COA-LIGASE-RXN; BRENDA BR65
- 8-amino-7-oxononanoate synthase (EC 2.3.1.47) [Escherichia coli K-12 bioF; Arabidopsis thaliana BIOF; Bacillus subtilis subsp. subtilis str. 168 kbl, bioF]: 6-carboxyhexanoyl-CoA + L-alanine = 8-amino-7-oxononanoate + CoA + CO2
   note: natural substrates
   ids: KEGG R03210; MetaCyc 7KAPSYN-RXN; SABIO-RK 3037; BRENDA BS320929
Gene names in square brackets are Swiss-Prot proteins with that EC number.